Milroy Disease
Organism: Homo sapiens
Source: DisGeNet, disease

Members (4):
1. FLT4, GATA2, GJC2, VEGFC